Pathway figure: Different genes at different stages of SE pathway
Paper: Genes, proteins and other networks regulating somatic embryogenesis in plants. Basit Gulzar, et al. J Genet Eng Biotechnol. 2020 Dec;18:31. PMC7359197, F2
Automatic matches of the figure's words to Homo sapiens gene names (unchecked): PRC1, RGP1, ADGRL2, GLB1, SULT1A3

Caption: Different genes at different stages of SE pathway. Triangle 1 in yellow shows genes involved in dedifferentiation; triangle 2 shows genes involved in acquisition of totipotency by the cells; and triangle 3 shows genes expressed in commitment of totipotent cells to embryogenic state. AUXIN RESPONSE FACTOR 19 (ARF19), POLYCOMB REPRESSIVE COMPLEX 1 (PRC1), REVERSIBILY GLYCOSYLATED POLYPEPTIDE 1 (RGP1), HEAT SHOCK PROTEIN 17 (HSP17), SOMATIC EMBRYOGENESIS LIKE RECEPTOR KINASE (SERK1), LEAFY COTYLEDON1 (LEC1), GALACTOSIDASE BETA 1 (GLB1), WUSCHEL (WUS), CURLY LEAF (CLF), CYCLIN DEPENDENT KINASE A1 (CDKA1), PROPORZ1 (PRZ1), SHOOT MERISTEMLESS (STM)
